NHE6 in adipocyte insulin response
The Christianson syndrome protein, sodium hydrogen exchanger isoform 6, is required for fat accumulation. Ruby Gupta, et al. J Physiol. 2025 Sep 19;603(22). PMC12645559, F13

Schematic shows the key steps in insulin‐mediated glucose and fatty acid uptake in adipocytes. Binding of insulin to its receptor (Step 1) activates downstream signalling pathways (Step 2) that result in exocytosis of endosomes including GLUT4 storage vesicles (Step 3) to the adipocyte membrane for rapid clearance of extracellular glucose, fatty acids and other nutrients (Step 4). The absence of NHE6 is accompanied by hyper‐acidic endosomal lumen (shaded red), increased degradation of GLUT4, insulin receptor and other cargo resulting in downregulation of key steps (Steps 1–4) in the insulin responsive pathway

Possible Homo sapiens genes, matched automatically to the figure's text: PIK3CA, PIK3CB, PIK3CD, PIK3CG, PIK3R3, PIK3R4, PIK3R5, PIK3R6, PIK3R1, PIK3R2, AKT1, AKT2, AKT3, SLC2A4, SLC27A1, SLC9A6
